BioModels MODEL0403888565: Nutsch2005_phototaxis_noncyc_spontaneous (part 6 of 6)

Publication: PMID 17708428

A quantitative model of the switch cycle of an archaeal flagellar motor and its sensory control, Nutsch et al, Biophys. J. 2005 ( 16192281 ) and del Rosario et al, IET Syst. Biol. 2007 17708428 . This is the non-cyclic model for spontaneous simulations used in creating Figure 5C of del Rosario 2007. The value plotted in the figure is ks*A_43(t)/max(ks*A_43(t)), where ks is a model parameter. In the figure, the asymmetric model with 10% and 50% increase in parameter R_cw are compared with data for spontaneous, repellent and attractant stimuli.
There are 5 SBML models provided:
spontaneous simulations (all light parameters Iuv, Ibl and Ior are zero)
repellent dark (sensor via SRII but with Ibl = 0)
repellent light (sensor via SRII)
attractant dark (sensor via SRI but with Iuv=Ior=0)
attractant light (sensor via SRI)
The 5 SBML files are "symmetric" models since the parameters in the clockwise and counter-clockwise directions are equal. For the asymmetric simulations in Figure 5c, parameter R_cw must be increased 10% and 50%.
We provide the following Matlab code to plot figure 5c using the Systems Biology Toolbox:
---- begining of Matlab code
myodeoptions = odeset('AbsTol', 1e-10, 'RelTol', 1e-8);
dark1 = linspace(0, 2, 1000);
lighton = linspace(2, 2+0.02, 100);
dark2 = linspace(2+0.02, 60, 1000)
%for spontaneous, no need to separate since all dark
tspan = [dark1,lighton(2:end),dark2(2:end)];
sbmodspont = SBmodel('Nutsch2005_phototaxis_noncyc_spont.xml');
sbmodrepdark = SBmodel('Nutsch2005_phototaxis_noncyc_rep_dark.xml');
sbmodreplight = SBmodel('Nutsch2005_phototaxis_noncyc_rep_light.xml');
sbmodattdark = SBmodel('Nutsch2005_phototaxis_noncyc_att_dark.xml');
sbmodattlight = SBmodel('Nutsch2005_phototaxis_noncyc_att_light.xml');
R_cw_nominal = SBparameters(sbmodspont, 'R_cw');
R_cw_10inc = R_cw_nominal + 0.1*R_cw_nominal;
R_cw_50inc = R_cw_nominal + 0.5*R_cw_nominal;
sbmodspont10 = SBparameters(sbmodspont, 'R_cw', R_cw_10inc);
sbmodspont50 = SBparameters(sbmodspont, 'R_cw', R_cw_50inc);
clear sbmodspont
sbmodrepdark10 = SBparameters(sbmodrepdark, 'R_cw', R_cw_10inc);
sbmodreplight10 = SBparameters(sbmodreplight, 'R_cw', R_cw_10inc);
sbmodrepdark50 = SBparameters(sbmodrepdark, 'R_cw', R_cw_50inc);
sbmodreplight50 = SBparameters(sbmodreplight, 'R_cw', R_cw_50inc);
clear sbmodrepdark sbmodreplight
sbmodattdark10 = SBparameters(sbmodattdark, 'R_cw', R_cw_10inc);
sbmodattlight10 = SBparameters(sbmodattlight, 'R_cw', R_cw_10inc);
sbmodattdark50 = SBparameters(sbmodattdark, 'R_cw', R_cw_50inc);
sbmodattlight50 = SBparameters(sbmodattlight, 'R_cw', R_cw_50inc);
clear sbmodattdark sbmodattlight
%Asymmetric Spontaneous Simulations, 10% increase in parameter R_cw
sboutput_spont_Rcw10 = SBsimulate(sbmodspont10, 'ode15s', tspan, [], myodeoptions);
%Asymmetric Spontaneous Simulations, 50% increase in parameter R_cw
sboutput_spont_Rcw50 = SBsimulate(sbmodspont50, 'ode15s', tspan, [], myodeoptions);
%Asymmetric Repellent Simulations, 10% increase in parameter R_cw
sboutput_rep_dark1_Rcw10 = SBsimulate(sbmodrepdark10, 'ode15s', dark1, [], myodeoptions);
initcondafterdark1 = sboutput_rep_dark1_Rcw10.statevalues(end,:);
sboutput_rep_light_Rcw10 = SBsimulate(sbmodreplight10, 'ode15s', lighton, initcondafterdark1, myodeoptions);
initcondafterlight = sboutput_rep_light_Rcw10.statevalues(end,:);
sboutput_rep_dark2_Rcw10 = SBsimulate(sbmodrepdark10, 'ode15s', dark2, initcondafterlight, myodeoptions);
%Asymmetric Repellent Simulations, 50% increase in parmaeter R_cw
sboutput_rep_dark1_Rcw50 = SBsimulate(sbmodrepdark50, 'ode15s', dark1, [], myodeoptions);
initcondafterdark1 = sboutput_rep_dark1_Rcw50.statevalues(end,:);
sboutput_rep_light_Rcw50 = SBsimulate(sbmodreplight50, 'ode15s', lighton, initcondafterdark1, myodeoptions);
initcondafterlight = sboutput_rep_light_Rcw50.statevalues(end,:);
sboutput_rep_dark2_Rcw50 = SBsimulate(sbmodrepdark50, 'ode15s', dark2, initcondafterlight, myodeoptions);
%Asymmetric Attractant Simulations, 10% increase in parameter R_cw
sboutput_att_dark1_Rcw10 = SBsimulate(sbmodattdark10, 'ode15s', dark1, [], myodeoptions);
initcondafterdark1 = sboutput_att_dark1_Rcw10.statevalues(end,:);
sboutput_att_light_Rcw10 = SBsimulate(sbmodattlight10, 'ode15s', lighton, initcondafterdark1, myodeoptions);
initcondafterlight = sboutput_att_light_Rcw10.statevalues(end,:);
sboutput_att_dark2_Rcw10 = SBsimulate(sbmodattdark10, 'ode15s', dark2, initcondafterlight, myodeoptions);
%Asymmetric Attractant Simulations, 50% increase in parameter R_cw
sboutput_att_dark1_Rcw50 = SBsimulate(sbmodattdark50, 'ode15s', dark1, [], myodeoptions);
initcondafterdark1 = sboutput_att_dark1_Rcw50.statevalues(end,:);
sboutput_att_light_Rcw50 = SBsimulate(sbmodattlight50, 'ode15s', lighton, initcondafterdark1, myodeoptions);
initcondafterlight = sboutput_att_light_Rcw50.statevalues(end,:);
sboutput_att_dark2_Rcw50 = SBsimulate(sbmodattdark50, 'ode15s', dark2, initcondafterlight, myodeoptions);
A44cwindex = stateindexSB(sbmodspont10, 'A_cw43');
A44ccwindex = stateindexSB(sbmodspont10, 'A_ccw43');
ks_cw = SBparameters(sbmodspont10, 'ks_cw');
ks_cc = SBparameters(sbmodspont10, 'ks_cc');
yfig5cspontRcw10 = (sboutput_spont_Rcw10.statevalues(:, A44cwindex)*ks_cw + sboutput_spont_Rcw10.statevalues(:, A44ccwindex)*ks_cc) / ...
max(sboutput_spont_Rcw10.statevalues(:, A44cwindex)*ks_cw + sboutput_spont_Rcw10.statevalues(:, A44ccwindex)*ks_cc);
yfig5cspontRcw50 = (sboutput_spont_Rcw50.statevalues(:, A44cwindex)*ks_cw + sboutput_spont_Rcw50.statevalues(:, A44ccwindex)*ks_cc) / ...
max(sboutput_spont_Rcw50.statevalues(:, A44cwindex)*ks_cw + sboutput_spont_Rcw50.statevalues(:, A44ccwindex)*ks_cc);
A44cwindex = stateindexSB(sbmodrepdark10, 'A_cw43');
A44ccwindex = stateindexSB(sbmodrepdark10, 'A_ccw43');
ks_cw = SBparameters(sbmodrepdark10, 'ks_cw');
ks_cc = SBparameters(sbmodrepdark10, 'ks_cc');
tfig5crepRcw10 = [sboutput_rep_dark1_Rcw10.time(:)', sboutput_rep_light_Rcw10.time(:)', sboutput_rep_dark2_Rcw10.time(:)'];
A44cwrepRcw10 = [sboutput_rep_dark1_Rcw10.statevalues(:, A44cwindex);
sboutput_rep_light_Rcw10.statevalues(:, A44cwindex);
sboutput_rep_dark2_Rcw10.statevalues(:, A44cwindex)];
A44ccwrepRcw10 = [sboutput_rep_dark1_Rcw10.statevalues(:, A44ccwindex);
sboutput_rep_light_Rcw10.statevalues(:, A44ccwindex);
sboutput_rep_dark2_Rcw10.statevalues(:, A44ccwindex)];
yfig5crepRcw10 = (A44cwrepRcw10*ks_cw + A44ccwrepRcw10*ks_cc) / ...
max(A44cwrepRcw10*ks_cw + A44ccwrepRcw10*ks_cc);
tfig5crepRcw50 = [sboutput_rep_dark1_Rcw50.time(:)', sboutput_rep_light_Rcw50.time(:)', sboutput_rep_dark2_Rcw50.time(:)'];
A44cwrepRcw50 = [sboutput_rep_dark1_Rcw50.statevalues(:, A44cwindex);
sboutput_rep_light_Rcw50.statevalues(:, A44cwindex);
sboutput_rep_dark2_Rcw50.statevalues(:, A44cwindex)];
A44ccwrepRcw50 = [sboutput_rep_dark1_Rcw50.statevalues(:, A44ccwindex);
sboutput_rep_light_Rcw50.statevalues(:, A44ccwindex);
sboutput_rep_dark2_Rcw50.statevalues(:, A44ccwindex)];
yfig5crepRcw50 = (A44cwrepRcw50*ks_cw + A44ccwrepRcw50*ks_cc) / ...
max(A44cwrepRcw50*ks_cw + A44ccwrepRcw50*ks_cc);
A44cwindex = stateindexSB(sbmodattdark10, 'A_cw43');
A44ccwindex = stateindexSB(sbmodattdark10, 'A_ccw43');
ks_cw = SBparameters(sbmodattdark10, 'ks_cw');
ks_cc = SBparameters(sbmodattdark10, 'ks_cc');
tfig5cattRcw10 = [sboutput_att_dark1_Rcw10.time(:)', sboutput_att_light_Rcw10.time(:)', sboutput_att_dark2_Rcw10.time(:)'];
A44cwattRcw10 = [sboutput_att_dark1_Rcw10.statevalues(:, A44cwindex);
sboutput_att_light_Rcw10.statevalues(:, A44cwindex);
sboutput_att_dark2_Rcw10.statevalues(:, A44cwindex)];
A44ccwattRcw10 = [sboutput_att_dark1_Rcw10.statevalues(:, A44ccwindex);
sboutput_att_light_Rcw10.statevalues(:, A44ccwindex);
sboutput_att_dark2_Rcw10.statevalues(:, A44ccwindex)];
yfig5cattRcw10 = (A44cwattRcw10*ks_cw + A44ccwattRcw10*ks_cc) / ...
max(A44cwattRcw10*ks_cw + A44ccwattRcw10*ks_cc);
tfig5cattRcw50 = [sboutput_att_dark1_Rcw50.time(:)', sboutput_att_light_Rcw50.time(:)', sboutput_att_dark2_Rcw50.time(:)'];
A44cwattRcw50 = [sboutput_att_dark1_Rcw50.statevalues(:, A44cwindex);
sboutput_att_light_Rcw50.statevalues(:, A44cwindex);
sboutput_att_dark2_Rcw50.statevalues(:, A44cwindex)];
A44ccwattRcw50 = [sboutput_att_dark1_Rcw50.statevalues(:, A44ccwindex);
sboutput_att_light_Rcw50.statevalues(:, A44ccwindex);
sboutput_att_dark2_Rcw50.statevalues(:, A44ccwindex)];
yfig5cattRcw50 = (A44cwattRcw50*ks_cw + A44ccwattRcw50*ks_cc) / ...
max(A44cwattRcw50*ks_cw + A44ccwattRcw50*ks_cc);
figure
plot(tfig5crepRcw10, yfig5crepRcw10, 'y', 'linewidth', 2)
hold on
plot(tfig5crepRcw50, yfig5crepRcw50, 'k')
legend('R_{cw} increased 10%', 'R_{cw} increased 50%')
plot(sboutput_spont_Rcw10.time, yfig5cspontRcw10, 'y', 'linewidth', 2)
plot(sboutput_spont_Rcw50.time, yfig5cspontRcw50, 'k')
plot(tfig5cattRcw10, yfig5cattRcw10, 'y', 'linewidth', 2)
plot(tfig5cattRcw50, yfig5cattRcw50, 'k')
grid on
myaxis = axis; axis([0 60 0 1.2])
text(1, 1.1, 'repellent'); text(10, 1.1, 'spontaneous'); text(25, 1.1, 'attractant')
xlabel('time, s'); ylabe

716. Start_ccwtoR_ccw1: Start_ccw => R_ccw1
   modifiers: Esum_ccw (lowers the rate), E_ccw1
   rate = Start_ccw * kstop_cc * E_ccw1 / Esum_ccw
   with kstop_cc = 2.48
717. Start_cwtoR_cw2: Start_cw => R_cw2
   modifiers: Esum_cw (lowers the rate), E_cw2
   rate = Start_cw * kstop_cw * E_cw2 / Esum_cw
   with kstop_cw = 2.48
718. Start_ccwtoR_ccw2: Start_ccw => R_ccw2
   modifiers: Esum_ccw (lowers the rate), E_ccw2
   rate = Start_ccw * kstop_cc * E_ccw2 / Esum_ccw
   with kstop_cc = 2.48
719. Start_cwtoR_cw3: Start_cw => R_cw3
   modifiers: Esum_cw (lowers the rate), E_cw3
   rate = Start_cw * kstop_cw * E_cw3 / Esum_cw
   with kstop_cw = 2.48
720. Start_ccwtoR_ccw3: Start_ccw => R_ccw3
   modifiers: Esum_ccw (lowers the rate), E_ccw3
   rate = Start_ccw * kstop_cc * E_ccw3 / Esum_ccw
   with kstop_cc = 2.48
721. Start_cwtoR_cw4: Start_cw => R_cw4
   modifiers: Esum_cw (lowers the rate), E_cw4
   rate = Start_cw * kstop_cw * E_cw4 / Esum_cw
   with kstop_cw = 2.48
722. Start_ccwtoR_ccw4: Start_ccw => R_ccw4
   modifiers: Esum_ccw (lowers the rate), E_ccw4
   rate = Start_ccw * kstop_cc * E_ccw4 / Esum_ccw
   with kstop_cc = 2.48
723. Start_cwtoR_cw5: Start_cw => R_cw5
   modifiers: Esum_cw (lowers the rate), E_cw5
   rate = Start_cw * kstop_cw * E_cw5 / Esum_cw
   with kstop_cw = 2.48
724. Start_ccwtoR_ccw5: Start_ccw => R_ccw5
   modifiers: Esum_ccw (lowers the rate), E_ccw5
   rate = Start_ccw * kstop_cc * E_ccw5 / Esum_ccw
   with kstop_cc = 2.48
725. Start_cwtoR_cw6: Start_cw => R_cw6
   modifiers: Esum_cw (lowers the rate), E_cw6
   rate = Start_cw * kstop_cw * E_cw6 / Esum_cw
   with kstop_cw = 2.48
726. Start_ccwtoR_ccw6: Start_ccw => R_ccw6
   modifiers: Esum_ccw (lowers the rate), E_ccw6
   rate = Start_ccw * kstop_cc * E_ccw6 / Esum_ccw
   with kstop_cc = 2.48
727. Start_cwtoR_cw7: Start_cw => R_cw7
   modifiers: Esum_cw (lowers the rate), E_cw7
   rate = Start_cw * kstop_cw * E_cw7 / Esum_cw
   with kstop_cw = 2.48
728. Start_ccwtoR_ccw7: Start_ccw => R_ccw7
   modifiers: Esum_ccw (lowers the rate), E_ccw7
   rate = Start_ccw * kstop_cc * E_ccw7 / Esum_ccw
   with kstop_cc = 2.48
729. Start_cwtoR_cw8: Start_cw => R_cw8
   modifiers: Esum_cw (lowers the rate), E_cw8
   rate = Start_cw * kstop_cw * E_cw8 / Esum_cw
   with kstop_cw = 2.48
730. Start_ccwtoR_ccw8: Start_ccw => R_ccw8
   modifiers: Esum_ccw (lowers the rate), E_ccw8
   rate = Start_ccw * kstop_cc * E_ccw8 / Esum_ccw
   with kstop_cc = 2.48
731. Start_cwtoR_cw9: Start_cw => R_cw9
   modifiers: Esum_cw (lowers the rate), E_cw9
   rate = Start_cw * kstop_cw * E_cw9 / Esum_cw
   with kstop_cw = 2.48
732. Start_ccwtoR_ccw9: Start_ccw => R_ccw9
   modifiers: Esum_ccw (lowers the rate), E_ccw9
   rate = Start_ccw * kstop_cc * E_ccw9 / Esum_ccw
   with kstop_cc = 2.48
733. Start_cwtoR_cw10: Start_cw => R_cw10
   modifiers: Esum_cw (lowers the rate), E_cw10
   rate = Start_cw * kstop_cw * E_cw10 / Esum_cw
   with kstop_cw = 2.48
734. Start_ccwtoR_ccw10: Start_ccw => R_ccw10
   modifiers: Esum_ccw (lowers the rate), E_ccw10
   rate = Start_ccw * kstop_cc * E_ccw10 / Esum_ccw
   with kstop_cc = 2.48
735. Start_cwtoR_cw11: Start_cw => R_cw11
   modifiers: Esum_cw (lowers the rate), E_cw11
   rate = Start_cw * kstop_cw * E_cw11 / Esum_cw
   with kstop_cw = 2.48
736. Start_ccwtoR_ccw11: Start_ccw => R_ccw11
   modifiers: Esum_ccw (lowers the rate), E_ccw11
   rate = Start_ccw * kstop_cc * E_ccw11 / Esum_ccw
   with kstop_cc = 2.48
737. Start_cwtoR_cw12: Start_cw => R_cw12
   modifiers: Esum_cw (lowers the rate), E_cw12
   rate = Start_cw * kstop_cw * E_cw12 / Esum_cw
   with kstop_cw = 2.48
738. Start_ccwtoR_ccw12: Start_ccw => R_ccw12
   modifiers: Esum_ccw (lowers the rate), E_ccw12
   rate = Start_ccw * kstop_cc * E_ccw12 / Esum_ccw
   with kstop_cc = 2.48
739. Start_cwtoR_cw13: Start_cw => R_cw13
   modifiers: Esum_cw (lowers the rate), E_cw13
   rate = Start_cw * kstop_cw * E_cw13 / Esum_cw
   with kstop_cw = 2.48
740. Start_ccwtoR_ccw13: Start_ccw => R_ccw13
   modifiers: Esum_ccw (lowers the rate), E_ccw13
   rate = Start_ccw * kstop_cc * E_ccw13 / Esum_ccw
   with kstop_cc = 2.48
741. Start_cwtoR_cw14: Start_cw => R_cw14
   modifiers: Esum_cw (lowers the rate), E_cw14
   rate = Start_cw * kstop_cw * E_cw14 / Esum_cw
   with kstop_cw = 2.48
742. Start_ccwtoR_ccw14: Start_ccw => R_ccw14
   modifiers: Esum_ccw (lowers the rate), E_ccw14
   rate = Start_ccw * kstop_cc * E_ccw14 / Esum_ccw
   with kstop_cc = 2.48
743. Start_cwtoR_cw15: Start_cw => R_cw15
   modifiers: Esum_cw (lowers the rate), E_cw15
   rate = Start_cw * kstop_cw * E_cw15 / Esum_cw
   with kstop_cw = 2.48
744. Start_ccwtoR_ccw15: Start_ccw => R_ccw15
   modifiers: Esum_ccw (lowers the rate), E_ccw15
   rate = Start_ccw * kstop_cc * E_ccw15 / Esum_ccw
   with kstop_cc = 2.48
745. Start_cwtoR_cw16: Start_cw => R_cw16
   modifiers: Esum_cw (lowers the rate), E_cw16
   rate = Start_cw * kstop_cw * E_cw16 / Esum_cw
   with kstop_cw = 2.48
746. Start_ccwtoR_ccw16: Start_ccw => R_ccw16
   modifiers: Esum_ccw (lowers the rate), E_ccw16
   rate = Start_ccw * kstop_cc * E_ccw16 / Esum_ccw
   with kstop_cc = 2.48
747. Start_cwtoR_cw17: Start_cw => R_cw17
   modifiers: Esum_cw (lowers the rate), E_cw17
   rate = Start_cw * kstop_cw * E_cw17 / Esum_cw
   with kstop_cw = 2.48
748. Start_ccwtoR_ccw17: Start_ccw => R_ccw17
   modifiers: Esum_ccw (lowers the rate), E_ccw17
   rate = Start_ccw * kstop_cc * E_ccw17 / Esum_ccw
   with kstop_cc = 2.48
749. Start_cwtoR_cw18: Start_cw => R_cw18
   modifiers: Esum_cw (lowers the rate), E_cw18
   rate = Start_cw * kstop_cw * E_cw18 / Esum_cw
   with kstop_cw = 2.48
750. Start_ccwtoR_ccw18: Start_ccw => R_ccw18
   modifiers: Esum_ccw (lowers the rate), E_ccw18
   rate = Start_ccw * kstop_cc * E_ccw18 / Esum_ccw
   with kstop_cc = 2.48
751. Start_cwtoR_cw19: Start_cw => R_cw19
   modifiers: Esum_cw (lowers the rate), E_cw19
   rate = Start_cw * kstop_cw * E_cw19 / Esum_cw
   with kstop_cw = 2.48
752. Start_ccwtoR_ccw19: Start_ccw => R_ccw19
   modifiers: Esum_ccw (lowers the rate), E_ccw19
   rate = Start_ccw * kstop_cc * E_ccw19 / Esum_ccw
   with kstop_cc = 2.48
753. Start_cwtoR_cw20: Start_cw => R_cw20
   modifiers: Esum_cw (lowers the rate), E_cw20
   rate = Start_cw * kstop_cw * E_cw20 / Esum_cw
   with kstop_cw = 2.48
754. Start_ccwtoR_ccw20: Start_ccw => R_ccw20
   modifiers: Esum_ccw (lowers the rate), E_ccw20
   rate = Start_ccw * kstop_cc * E_ccw20 / Esum_ccw
   with kstop_cc = 2.48
755. Start_cwtoR_cw21: Start_cw => R_cw21
   modifiers: Esum_cw (lowers the rate), E_cw21
   rate = Start_cw * kstop_cw * E_cw21 / Esum_cw
   with kstop_cw = 2.48
756. Start_ccwtoR_ccw21: Start_ccw => R_ccw21
   modifiers: Esum_ccw (lowers the rate), E_ccw21
   rate = Start_ccw * kstop_cc * E_ccw21 / Esum_ccw
   with kstop_cc = 2.48
757. Start_cwtoR_cw22: Start_cw => R_cw22
   modifiers: Esum_cw (lowers the rate), E_cw22
   rate = Start_cw * kstop_cw * E_cw22 / Esum_cw
   with kstop_cw = 2.48
758. Start_ccwtoR_ccw22: Start_ccw => R_ccw22
   modifiers: Esum_ccw (lowers the rate), E_ccw22
   rate = Start_ccw * kstop_cc * E_ccw22 / Esum_ccw
   with kstop_cc = 2.48
759. Start_cwtoR_cw23: Start_cw => R_cw23
   modifiers: Esum_cw (lowers the rate), E_cw23
   rate = Start_cw * kstop_cw * E_cw23 / Esum_cw
   with kstop_cw = 2.48
760. Start_ccwtoR_ccw23: Start_ccw => R_ccw23
   modifiers: Esum_ccw (lowers the rate), E_ccw23
   rate = Start_ccw * kstop_cc * E_ccw23 / Esum_ccw
   with kstop_cc = 2.48
761. Start_cwtoR_cw24: Start_cw => R_cw24
   modifiers: Esum_cw (lowers the rate), E_cw24
   rate = Start_cw * kstop_cw * E_cw24 / Esum_cw
   with kstop_cw = 2.48
762. Start_ccwtoR_ccw24: Start_ccw => R_ccw24
   modifiers: Esum_ccw (lowers the rate), E_ccw24
   rate = Start_ccw * kstop_cc * E_ccw24 / Esum_ccw
   with kstop_cc = 2.48
763. Start_cwtoR_cw25: Start_cw => R_cw25
   modifiers: Esum_cw (lowers the rate), E_cw25
   rate = Start_cw * kstop_cw * E_cw25 / Esum_cw
   with kstop_cw = 2.48
764. Start_ccwtoR_ccw25: Start_ccw => R_ccw25
   modifiers: Esum_ccw (lowers the rate), E_ccw25
   rate = Start_ccw * kstop_cc * E_ccw25 / Esum_ccw
   with kstop_cc = 2.48
765. Start_cwtoR_cw26: Start_cw => R_cw26
   modifiers: Esum_cw (lowers the rate), E_cw26
   rate = Start_cw * kstop_cw * E_cw26 / Esum_cw
   with kstop_cw = 2.48
766. Start_ccwtoR_ccw26: Start_ccw => R_ccw26
   modifiers: Esum_ccw (lowers the rate), E_ccw26
   rate = Start_ccw * kstop_cc * E_ccw26 / Esum_ccw
   with kstop_cc = 2.48
767. Start_cwtoR_cw27: Start_cw => R_cw27
   modifiers: Esum_cw (lowers the rate), E_cw27
   rate = Start_cw * kstop_cw * E_cw27 / Esum_cw
   with kstop_cw = 2.48
768. Start_ccwtoR_ccw27: Start_ccw => R_ccw27
   modifiers: Esum_ccw (lowers the rate), E_ccw27
   rate = Start_ccw * kstop_cc * E_ccw27 / Esum_ccw
   with kstop_cc = 2.48
769. Start_cwtoR_cw28: Start_cw => R_cw28
   modifiers: Esum_cw (lowers the rate), E_cw28
   rate = Start_cw * kstop_cw * E_cw28 / Esum_cw
   with kstop_cw = 2.48
770. Start_ccwtoR_ccw28: Start_ccw => R_ccw28
   modifiers: Esum_ccw (lowers the rate), E_ccw28
   rate = Start_ccw * kstop_cc * E_ccw28 / Esum_ccw
   with kstop_cc = 2.48
771. Start_cwtoR_cw29: Start_cw => R_cw29
   modifiers: Esum_cw (lowers the rate), E_cw29
   rate = Start_cw * kstop_cw * E_cw29 / Esum_cw
   with kstop_cw = 2.48
772. Start_ccwtoR_ccw29: Start_ccw => R_ccw29
   modifiers: Esum_ccw (lowers the rate), E_ccw29
   rate = Start_ccw * kstop_cc * E_ccw29 / Esum_ccw
   with kstop_cc = 2.48
773. Start_cwtoR_cw30: Start_cw => R_cw30
   modifiers: Esum_cw (lowers the rate), E_cw30
   rate = Start_cw * kstop_cw * E_cw30 / Esum_cw
   with kstop_cw = 2.48
774. Start_ccwtoR_ccw30: Start_ccw => R_ccw30
   modifiers: Esum_ccw (lowers the rate), E_ccw30
   rate = Start_ccw * kstop_cc * E_ccw30 / Esum_ccw
   with kstop_cc = 2.48
775. Start_cwtoR_cw31: Start_cw => R_cw31
   modifiers: Esum_cw (lowers the rate), E_cw31
   rate = Start_cw * kstop_cw * E_cw31 / Esum_cw
   with kstop_cw = 2.48
776. Start_ccwtoR_ccw31: Start_ccw => R_ccw31
   modifiers: Esum_ccw (lowers the rate), E_ccw31
   rate = Start_ccw * kstop_cc * E_ccw31 / Esum_ccw
   with kstop_cc = 2.48
777. Start_cwtoR_cw32: Start_cw => R_cw32
   modifiers: Esum_cw (lowers the rate), E_cw32
   rate = Start_cw * kstop_cw * E_cw32 / Esum_cw
   with kstop_cw = 2.48
778. Start_ccwtoR_ccw32: Start_ccw => R_ccw32
   modifiers: Esum_ccw (lowers the rate), E_ccw32
   rate = Start_ccw * kstop_cc * E_ccw32 / Esum_ccw
   with kstop_cc = 2.48
779. Start_cwtoR_cw33: Start_cw => R_cw33
   modifiers: Esum_cw (lowers the rate), E_cw33
   rate = Start_cw * kstop_cw * E_cw33 / Esum_cw
   with kstop_cw = 2.48
780. Start_ccwtoR_ccw33: Start_ccw => R_ccw33
   modifiers: Esum_ccw (lowers the rate), E_ccw33
   rate = Start_ccw * kstop_cc * E_ccw33 / Esum_ccw
   with kstop_cc = 2.48
781. Start_cwtoR_cw34: Start_cw => R_cw34
   modifiers: Esum_cw (lowers the rate), E_cw34
   rate = Start_cw * kstop_cw * E_cw34 / Esum_cw
   with kstop_cw = 2.48
782. Start_ccwtoR_ccw34: Start_ccw => R_ccw34
   modifiers: Esum_ccw (lowers the rate), E_ccw34
   rate = Start_ccw * kstop_cc * E_ccw34 / Esum_ccw
   with kstop_cc = 2.48
783. Start_cwtoR_cw35: Start_cw => R_cw35
   modifiers: Esum_cw (lowers the rate), E_cw35
   rate = Start_cw * kstop_cw * E_cw35 / Esum_cw
   with kstop_cw = 2.48
784. Start_ccwtoR_ccw35: Start_ccw => R_ccw35
   modifiers: Esum_ccw (lowers the rate), E_ccw35
   rate = Start_ccw * kstop_cc * E_ccw35 / Esum_ccw
   with kstop_cc = 2.48
785. Start_cwtoR_cw36: Start_cw => R_cw36
   modifiers: Esum_cw (lowers the rate), E_cw36
   rate = Start_cw * kstop_cw * E_cw36 / Esum_cw
   with kstop_cw = 2.48
786. Start_ccwtoR_ccw36: Start_ccw => R_ccw36
   modifiers: Esum_ccw (lowers the rate), E_ccw36
   rate = Start_ccw * kstop_cc * E_ccw36 / Esum_ccw
   with kstop_cc = 2.48
787. Start_cwtoR_cw37: Start_cw => R_cw37
   modifiers: Esum_cw (lowers the rate), E_cw37
   rate = Start_cw * kstop_cw * E_cw37 / Esum_cw
   with kstop_cw = 2.48
788. Start_ccwtoR_ccw37: Start_ccw => R_ccw37
   modifiers: Esum_ccw (lowers the rate), E_ccw37
   rate = Start_ccw * kstop_cc * E_ccw37 / Esum_ccw
   with kstop_cc = 2.48
789. Start_cwtoR_cw38: Start_cw => R_cw38
   modifiers: Esum_cw (lowers the rate), E_cw38
   rate = Start_cw * kstop_cw * E_cw38 / Esum_cw
   with kstop_cw = 2.48
790. Start_ccwtoR_ccw38: Start_ccw => R_ccw38
   modifiers: Esum_ccw (lowers the rate), E_ccw38
   rate = Start_ccw * kstop_cc * E_ccw38 / Esum_ccw
   with kstop_cc = 2.48
791. Start_cwtoR_cw39: Start_cw => R_cw39
   modifiers: Esum_cw (lowers the rate), E_cw39
   rate = Start_cw * kstop_cw * E_cw39 / Esum_cw
   with kstop_cw = 2.48
792. Start_ccwtoR_ccw39: Start_ccw => R_ccw39
   modifiers: Esum_ccw (lowers the rate), E_ccw39
   rate = Start_ccw * kstop_cc * E_ccw39 / Esum_ccw
   with kstop_cc = 2.48
793. Start_cwtoR_cw40: Start_cw => R_cw40
   modifiers: Esum_cw (lowers the rate), E_cw40
   rate = Start_cw * kstop_cw * E_cw40 / Esum_cw
   with kstop_cw = 2.48
794. Start_ccwtoR_ccw40: Start_ccw => R_ccw40
   modifiers: Esum_ccw (lowers the rate), E_ccw40
   rate = Start_ccw * kstop_cc * E_ccw40 / Esum_ccw
   with kstop_cc = 2.48
795. Start_cwtoR_cw41: Start_cw => R_cw41
   modifiers: Esum_cw (lowers the rate), E_cw41
   rate = Start_cw * kstop_cw * E_cw41 / Esum_cw
   with kstop_cw = 2.48
796. Start_ccwtoR_ccw41: Start_ccw => R_ccw41
   modifiers: Esum_ccw (lowers the rate), E_ccw41
   rate = Start_ccw * kstop_cc * E_ccw41 / Esum_ccw
   with kstop_cc = 2.48
797. Start_cwtoR_cw42: Start_cw => R_cw42
   modifiers: Esum_cw (lowers the rate), E_cw42
   rate = Start_cw * kstop_cw * E_cw42 / Esum_cw
   with kstop_cw = 2.48
798. Start_ccwtoR_ccw42: Start_ccw => R_ccw42
   modifiers: Esum_ccw (lowers the rate), E_ccw42
   rate = Start_ccw * kstop_cc * E_ccw42 / Esum_ccw
   with kstop_cc = 2.48
799. Start_cwtoR_cw43: Start_cw => R_cw43
   modifiers: Esum_cw (lowers the rate), E_cw43
   rate = Start_cw * kstop_cw * E_cw43 / Esum_cw
   with kstop_cw = 2.48
800. Start_ccwtoR_ccw43: Start_ccw => R_ccw43
   modifiers: Esum_ccw (lowers the rate), E_ccw43
   rate = Start_ccw * kstop_cc * E_ccw43 / Esum_ccw
   with kstop_cc = 2.48
801. Start_cwtoR_cw44: Start_cw => R_cw44
   modifiers: Esum_cw (lowers the rate), E_cw44
   rate = Start_cw * kstop_cw * E_cw44 / Esum_cw
   with kstop_cw = 2.48
802. Start_ccwtoR_ccw44: Start_ccw => R_ccw44
   modifiers: Esum_ccw (lowers the rate), E_ccw44
   rate = Start_ccw * kstop_cc * E_ccw44 / Esum_ccw
   with kstop_cc = 2.48
803. SR487toSR360: SRII487 => SRII360
   rate = SRII487 * Ibl * sigmaphi
   with Ibl = 0, sigmaphi = 1.47e-20
804. SR360toSR540: SRII360 => SRII540
   rate = SRII360 * kr360
   with kr360 = 0.577
805. SR540toSR487: SRII540 => SRII487
   rate = SRII540 * kr540
   with kr540 = 0.21

Rules and equations
- M0 = 1 - M1
- meanAct = SRII487 * (M0 * a487M0 + M1 * a487M1) + SRII360 * (M0 * a360M0 + M1 * a360M1) + SRII540 * (M0 * a540M0 + M1 * a540M1)
- CheYP_cw = min(max, 0, meanAct, ymax)
- CheYP_ccw = min(max, 0, meanAct, ymax)
- CheBP = min(max, 0, meanAct, bmax)
- Csum_cw = C_cw0 + C_cw1 * exp(1 * C_cw) + C_cw2 * exp(2 * C_cw) + C_cw3 * exp(3 * C_cw) + C_cw4 * exp(4 * C_cw) + C_cw5 * exp(5 * C_cw) + C_cw6 * exp(6 * C_cw) + C_cw7 * exp(7 * C_cw) + C_cw8 * exp(8 * C_cw) + C_cw9 * exp(9 * C_cw) + C_cw10 * exp(10 * C_cw) + C_cw11 * exp(11 * C_cw) + C_cw12 * exp(12 * C_cw) + C_cw13 * exp(13 * C_cw) + C_cw14 * exp(14 * C_cw) + C_cw15 * exp(15 * C_cw) + C_cw16 * exp(16 * C_cw) + C_cw17 * exp(17 * C_cw) + C_cw18 * exp(18 * C_cw) + C_cw19 * exp(19 * C_cw) + C_cw20 * exp(20 * C_cw) + C_cw21 * exp(21 * C_cw) + C_cw22 * exp(22 * C_cw) + C_cw23 * exp(23 * C_cw) + C_cw24 * exp(24 * C_cw) + C_cw25 * exp(25 * C_cw) + C_cw26 * exp(26 * C_cw) + C_cw27 * exp(27 * C_cw) + C_cw28 * exp(28 * C_cw) + C_cw29 * exp(29 * C_cw) + C_cw30 * exp(30 * C_cw) + C_cw31 * exp(31 * C_cw) + C_cw32 * exp(32 * C_cw) + C_cw33 * exp(33 * C_cw) + C_cw34 * exp(34 * C_cw) + C_cw35 * exp(35 * C_cw) + C_cw36 * exp(36 * C_cw) + C_cw37 * exp(37 * C_cw) + C_cw38 * exp(38 * C_cw) + C_cw39 * exp(39 * C_cw) + C_cw40 * exp(40 * C_cw) + C_cw41 * exp(41 * C_cw) + C_cw42 * exp(42 * C_cw) + C_cw43 * exp(43 * C_cw) + C_cw44 * exp(44 * C_cw)
- Esum_cw = E_cw0 + E_cw1 + E_cw2 + E_cw3 + E_cw4 + E_cw5 + E_cw6 + E_cw7 + E_cw8 + E_cw9 + E_cw10 + E_cw11 + E_cw12 + E_cw13 + E_cw14 + E_cw15 + E_cw16 + E_cw17 + E_cw18 + E_cw19 + E_cw20 + E_cw21 + E_cw22 + E_cw23 + E_cw24 + E_cw25 + E_cw26 + E_cw27 + E_cw28 + E_cw29 + E_cw30 + E_cw31 + E_cw32 + E_cw33 + E_cw34 + E_cw35 + E_cw36 + E_cw37 + E_cw38 + E_cw39 + E_cw40 + E_cw41 + E_cw42 + E_cw43 + E_cw44
- Csum_ccw = C_ccw0 + C_ccw1 * exp(1 * C_cc) + C_ccw2 * exp(2 * C_cc) + C_ccw3 * exp(3 * C_cc) + C_ccw4 * exp(4 * C_cc) + C_ccw5 * exp(5 * C_cc) + C_ccw6 * exp(6 * C_cc) + C_ccw7 * exp(7 * C_cc) + C_ccw8 * exp(8 * C_cc) + C_ccw9 * exp(9 * C_cc) + C_ccw10 * exp(10 * C_cc) + C_ccw11 * exp(11 * C_cc) + C_ccw12 * exp(12 * C_cc) + C_ccw13 * exp(13 * C_cc) + C_ccw14 * exp(14 * C_cc) + C_ccw15 * exp(15 * C_cc) + C_ccw16 * exp(16 * C_cc) + C_ccw17 * exp(17 * C_cc) + C_ccw18 * exp(18 * C_cc) + C_ccw19 * exp(19 * C_cc) + C_ccw20 * exp(20 * C_cc) + C_ccw21 * exp(21 * C_cc) + C_ccw22 * exp(22 * C_cc) + C_ccw23 * exp(23 * C_cc) + C_ccw24 * exp(24 * C_cc) + C_ccw25 * exp(25 * C_cc) + C_ccw26 * exp(26 * C_cc) + C_ccw27 * exp(27 * C_cc) + C_ccw28 * exp(28 * C_cc) + C_ccw29 * exp(29 * C_cc) + C_ccw30 * exp(30 * C_cc) + C_ccw31 * exp(31 * C_cc) + C_ccw32 * exp(32 * C_cc) + C_ccw33 * exp(33 * C_cc) + C_ccw34 * exp(34 * C_cc) + C_ccw35 * exp(35 * C_cc) + C_ccw36 * exp(36 * C_cc) + C_ccw37 * exp(37 * C_cc) + C_ccw38 * exp(38 * C_cc) + C_ccw39 * exp(39 * C_cc) + C_ccw40 * exp(40 * C_cc) + C_ccw41 * exp(41 * C_cc) + C_ccw42 * exp(42 * C_cc) + C_ccw43 * exp(43 * C_cc) + C_ccw44 * exp(44 * C_cc)
- Esum_ccw = E_ccw0 + E_ccw1 + E_ccw2 + E_ccw3 + E_ccw4 + E_ccw5 + E_ccw6 + E_ccw7 + E_ccw8 + E_ccw9 + E_ccw10 + E_ccw11 + E_ccw12 + E_ccw13 + E_ccw14 + E_ccw15 + E_ccw16 + E_ccw17 + E_ccw18 + E_ccw19 + E_ccw20 + E_ccw21 + E_ccw22 + E_ccw23 + E_ccw24 + E_ccw25 + E_ccw26 + E_ccw27 + E_ccw28 + E_ccw29 + E_ccw30 + E_ccw31 + E_ccw32 + E_ccw33 + E_ccw34 + E_ccw35 + E_ccw36 + E_ccw37 + E_ccw38 + E_ccw39 + E_ccw40 + E_ccw41 + E_ccw42 + E_ccw43 + E_ccw44
- d(M1)/dt = kmeth - kdemeth * CheBP

Parameters
Ior = 0; Ibl = 0; Iuv = 0; kassR_cw = 0.5341; kdissR_cw = 0.9314; k10_cw = 810000; R_cw = 0.6; kassC_cw = 0.1177; kdissC_cw = 0.03338; k20_cw = 2.07e-09; C_cw = 0.6; ks_cw = 7
kstop_cw = 2.48; kassR_cc = 0.5341; kdissR_cc = 0.9314; k10_cc = 810000; R_cc = 0.6; kassC_cc = 0.1177; kdissC_cc = 0.03338; k20_cc = 2.07e-09; C_cc = 0.6; ks_cc = 7; kstop_cc = 2.48; kmeth = 0.0212
kdemeth = 0.0212; sigmaphi = 1.47e-20; kr373 = 0.924; kr510 = 8.66; a587M0 = 0; a587M1 = 30; a373M0 = -2.04; a373M1 = 1.1; a510M0 = 1; a510M1 = 518; kr360 = 0.577; kr540 = 0.21
a487M0 = -0.6; a487M1 = 1.1; a360M0 = 0; a360M1 = 250; a540M0 = 0; a540M1 = 250; ymax = 30; bmax = 3; tau1 = 0.02; taudelay = 2